Organism: Homo sapiens

Complexes listed under this subunit:
- [this subunit] x2 [PDB; PDB:9ayd, PDB:9avb, PDB:9avc, PDB:7yka]

Subunit: FIS1